Organism: Homo sapiens
Source: UniProt family, family

Members (7):
NT5C, NT5C2, NT5DC1, NT5DC2, NT5DC3, NT5DC4, NT5M

Category: 5'(3')-deoxyribonucleotidase